MNXR160738: Phosphatidylinositol-4-phosphate 5-kinase (18:2(9Z,12Z)/16:0)

Reaction: 1-Phosphatidyl-1D-myo-inositol 4,5-bisphosphate(18:2(9Z,12Z)/16:0) + ADP = 1-Phosphatidyl-1D-myo-inositol 4-phosphate(18:2(9Z,12Z)/16:0) + ATP
Not balanced or not checked.
Compounds:
- 1-Phosphatidyl-1D-myo-inositol 4,5-bisphosphate(18:2(9Z,12Z)/16:0) (MNXM1093655; biggM:pail45p182n6160)
- ADP (MNXM40333; chebi:456216), C10H12N5O10P2, charge -3, SMILES NC1=NC=NC2=C1N=CN2[C@@H]1O[C@H](COP(=O)([O-])OP(=O)([O-])[O-])[C@@H](O)[C@H]1O
- 1-Phosphatidyl-1D-myo-inositol 4-phosphate(18:2(9Z,12Z)/16:0) (MNXM1093673; biggM:pail4p182n6160)
- ATP (MNXM3; chebi:30616), C10H12N5O13P3, charge -4, SMILES NC1=NC=NC2=C1N=CN2[C@@H]1O[C@H](COP(=O)([O-])OP(=O)([O-])OP(=O)([O-])[O-])[C@@H](O)[C@H]1O

The same reaction in each source database:
- BiGG PI4P5K_LNA_PALM_c (Phosphatidylinositol-4-phosphate 5-kinase (18:2(9Z,12Z)/16:0)): ADP C10H12N5O10P2 + H+ + 1-Phosphatidyl-1D-myo-inositol 4,5-bisphosphate(18:2(9Z,12Z)/16:0) = ATP C10H12N5O13P3 + 1-Phosphatidyl-1D-myo-inositol 4-phosphate(18:2(9Z,12Z)/16:0)
